Target: CCRL2
Class: G protein-coupled receptor
Family: Chemokine receptors
Genes: human CCRL2; mouse Ccrl2; rat Ccrl2

Ligands:
Endogenous: CCL19 [CCL19] (agonist; pIC50 7.4; human; PMID 20002784)

Rank order of potency: chemerin C-terminal peptide, CCL19 (Human)
Rank order of potency: chemerin C-terminal peptide, CCL19 (Mouse)